# GRM5
Organism: Homo sapiens

Complexes listed under this subunit:
- GRM5 x2 [PDB; PDB:6n52, PDB:6n4x, PDB:8x0b, PDB:8x0g, PDB:3lmk, PDB:8x0d, PDB:8x0f, PDB:6n4y]